Regulon: FapR regulon
Species: Staphylococcus capitis SK14
Database: RegPrecise 3
Biological process: Fatty acid biosynthesis
Effector: Malonyl-CoA; Malonyl-ACP
Regulator family: FapR
Regulator locus tag: STACA0001_2225
Regulog: FapR - Staphylococcaceae
Regulator type: Transcription factor
Regulation mode: repressor
Size: 10 genes in 5 operons
Method: comparative genomics reconstruction; positions are relative to the first gene's start codon

Regulated operons:
- fabH-fabF. Site: ATTAATACCTGGTATTAAA at -44 (score 6.3). Genes: fabH (STACA0001_0149): 3-oxoacyl-[acyl-carrier-protein] synthase III; fabF (STACA0001_0148): 3-oxoacyl-[acyl-carrier-protein] synthase II.
- accB-accC. Site: ATTAATAATCATTACTAAA at -164 (score 4.5). Genes: accB (STACA0001_1765): acetyl-CoA carboxylase biotin carboxyl carrier subunit; accC (STACA0001_1764): biotin carboxylase subunit of acetyl-CoA carboxylase.
- perR. Site: ATTAATATTAAGTAATAAT at -48 (score 5.4). Genes: perR (STACA0001_1914): peroxide-responsive repressor PerR.
- fapR-plsX-fabD-fabG. Site: TTTAAGACTTGGTACTAAA at -34 (score 6). Genes: fapR (STACA0001_2225): transcriptional regulator of fatty acid biosynthesis; plsX (STACA0001_2226): fatty acid/phospholipid synthesis protein PlsX; fabD (STACA0001_2227): malonyl CoA-acyl carrier protein transacylase; fabG (STACA0001_2228): 3-oxoacyl-(acyl-carrier protein) reductase.
- fabI. Site: TTTATTATCAGGTACTAAA at -112 (score 5.8). Genes: fabI (STACA0001_0124): enoyl-(acyl carrier protein) reductase.
